L-cysteine biosynthesis in Xylella fastidiosa (strain M23)

Class: Amino-acid biosynthesis

Sub-pathway: L-cysteine from L-serine
Step 1 of 2: Serine O-succinyltransferase, gene metX (XfasM23_1569), UniProt B2I700, EC 2.3.1.-
  succinyl-CoA + L-serine = O-succinyl-L-serine + CoA [RHEA:52820]
  Location: Cytoplasm
  Function: Transfers a succinyl group from succinyl-CoA to L-serine, forming succinyl-L-serine.
  Evidence for the pathway: by sequence model
